Curated chemical-gene interactions, Comparative Toxicogenomics Database
Organism: Homo sapiens

The compound results in increased expression of protein:
- EPAS1, HIF1A (PMID 35504338)

Interactions in context:
- the compound inhibits the reaction [10-decarbamoylmitomycin C results in decreased expression of CHEK1 protein] (PMID 20536192)

Effects on cell and tissue processes:
- the compound results in increased apoptotic nuclear changes, in Neural Stem Cells, Cell Line, Tumor (PMID 26124276)
- the compound results in increased positive regulation of cell death, in Neural Stem Cells, Cell Line, Tumor (PMID 26124276)

Compound: carbobenzoxy-leucyl-leucyl-norvalinal (MeSH C089486)
